Pathway: S-adenosyl-L-methionine biosynthesis
Organism: Methanococcus aeolicus (strain ATCC BAA-1280 / DSM 17508 / OCM 812 / Nankai-3)

Class: Amino-acid biosynthesis

Member: 5'-deoxyadenosine deaminase, gene dadD (Maeo_0556), UniProt A6UUG9, EC 3.5.4.41, 3.5.4.31, 3.5.4.4, 3.5.4.28
  5'-deoxyadenosine + H2O + H(+) => 5'-deoxyinosine + NH4(+) [RHEA:42892]
  S-adenosyl-L-homocysteine + H2O + H(+) => S-inosyl-L-homocysteine + NH4(+) [RHEA:20716]
  S-methyl-5'-thioadenosine + H2O + H(+) => S-methyl-5'-thioinosine + NH4(+) [RHEA:25025]
  adenosine + H2O + H(+) => inosine + NH4(+) [RHEA:24408]
  Cofactors: Zn(2+)
  Function: Catalyzes the deamination of three SAM-derived enzymatic products, namely 5'-deoxyadenosine, S-adenosyl-L-homocysteine, and 5'-methylthioadenosine, to produce the inosine analogs. Can also deaminate adenosine. The preferred substrate for this enzyme is 5'-deoxyadenosine, but all these substrates are efficiently deaminated. Likely functions in a S-adenosyl-L-methionine (SAM) recycling pathway from S-adenosyl-L-homocysteine (SAH) produced from SAM-dependent methylation reactions. May also be involved in the recycling of 5'-deoxyadenosine, whereupon the 5'-deoxyribose moiety of 5'-deoxyinosine is further metabolized to deoxyhexoses used for the biosynthesis of aromatic amino acids in methanogens.
  Evidence for the pathway: by sequence model

Sub-pathway: S-adenosyl-L-methionine from L-methionine
Step 1 of 1: S-adenosylmethionine synthase, gene mat (Maeo_0461), UniProt A6UU75, EC 2.5.1.6
  L-methionine + ATP + H2O = S-adenosyl-L-methionine + phosphate + diphosphate [RHEA:21080]
  Cofactors: Mg(2+)
  Function: Catalyzes the formation of S-adenosylmethionine from methionine and ATP.
  Evidence for the pathway: by sequence model
